Relations of Homo sapiens LARP7 in PhosphoSitePlus, through Pathway Commons

LARP7 has its phosphorylation controlled by ATM [PMID 32726637].